Lifelong Aerobic Exercise Alleviates Sarcopenia by Activating Autophagy and Inhibiting Protein Degradation via the AMPK/PGC-1A Signaling Pathway
Lifelong Aerobic Exercise Alleviates Sarcopenia by Activating Autophagy and Inhibiting Protein Degradation via the AMPK/PGC-1α Signaling Pathway. Jiling Liang, et al. Metabolites. 2021 May;11(5):323. PMC8157243, F7

Lifelong aerobic exercise alleviates the initiation and progression of sarcopenia by activating autophagy/mitophagy and inhibiting excessive apoptosis to improve mitochondrial quality control and suppress UPS-mediated protein degradation via the AMPK/PGC-1α signaling pathway.
